FBF1
Organism: Homo sapiens
Identifier: Q8TES7
Protein name: Fas-binding factor 1

Regulation collected from pathway and interaction resources:
- Binding partners, no direction known: ACCS [HPRD, SPIKE; PMID 16189514]; CALCOCO2 [HPRD, SPIKE; PMID 16189514]; CCDC85B [HPRD, SPIKE; PMID 16189514]; GCC1 [HPRD, InnateDB, SPIKE; PMID 16189514]; HIF1AN [HINT, HPRD, SPIKE; PMID 33961781, 16189514]; IFT20 [HPRD, SPIKE; PMID 16189514]; RHOXF2 [HPRD, SPIKE; PMID 16189514]; TCEA2 [HPRD, SPIKE; PMID 16169070]; TRAF2 [HPRD, SPIKE; PMID 16189514]; TRIM27 [HPRD, SPIKE; PMID 16189514]; TRIM29 [HPRD, SPIKE; PMID 16189514]; TUBGCP4 [HPRD, SPIKE; PMID 16189514, 19060904]

Intercellular roles and location: intracellular